Organism: Haloquadratum walsbyi (strain DSM 16790 / HBSQ001)

Sub-pathway: FMN from riboflavin (CTP route)
Step 1 of 1: Riboflavin kinase, gene ribK (HQ_3236A), UniProt Q18FC4, EC 2.7.1.161
  riboflavin + CTP = CDP + FMN + H(+) [RHEA:25021]
  Cofactors: Mg(2+)
  Function: Catalyzes the CTP-dependent phosphorylation of riboflavin (vitamin B2) to form flavin mononucleotide (FMN).

Pathway: FMN biosynthesis (cofactor biosynthesis) in Haloquadratum walsbyi (strain DSM 16790 / HBSQ001).
